A pathway curated in 11 organisms.

Members:
- Cytosolic phospholipase A2 (EC 3.1.1.4, 3.1.1.5), 7 proteins: a 1,2-diacyl-sn-glycero-3-phosphocholine + H2O = a 1-acyl-sn-glycero-3-phosphocholine + a fatty acid + H(+); a 1-O-alkyl-2-acyl-sn-glycero-3-phosphocholine + H2O = a 1-O-alkyl-sn-glycero-3-phosphocholine + a fatty acid + H(+); a 1-acyl-sn-glycero-3-phosphocholine + H2O = sn-glycerol 3-phosphocholine + a fatty acid + H(+); 1-hexadecanoyl-2-(5Z,8Z,11Z,14Z-eicosatetraenoyl)-sn-glycero-3-phosphocholine + H2O = 1-hexadecanoyl-sn-glycero-3-phosphocholine + (5Z,8Z,11Z,14Z)-eicosatetraenoate + H(+); 1,2-di-(5Z,8Z,11Z,14Z-eicosatetraenoyl)-sn-glycero-3-phosphocholine + H2O = 1-(5Z,8Z,11Z,14Z-eicosatetraenoyl)-sn-glycero-3-phosphocholine + (5Z,8Z,11Z,14Z)-eicosatetraenoate + H(+); 1-octadecanoyl-2-(5Z,8Z,11Z,14Z-eicosatetraenoyl)-sn-glycero-3-phosphocholine + H2O = 1-octadecanoyl-sn-glycero-3-phosphocholine + (5Z,8Z,11Z,14Z)-eicosatetraenoate + H(+); 1-hexadecanoyl-2-(9Z,12Z-octadecadienoyl)-sn-glycero-3-phosphocholine + H2O = (9Z,12Z)-octadecadienoate + 1-hexadecanoyl-sn-glycero-3-phosphocholine + H(+); 1-octadecanoyl-2-(9Z,12Z,15Z-octadecatrienoyl)-sn-glycero-3-phosphocholine + H2O = (9Z,12Z,15Z)-octadecatrienoate + 1-octadecanoyl-sn-glycero-3-phosphocholine + H(+); 1-(5Z,8Z,11Z,14Z-eicosatetraenoyl)-2-hexadecanoyl-sn-glycero-3-phosphocholine + H2O = 1-(5Z,8Z,11Z,14Z-eicosatetraenoyl)-sn-glycero-3-phosphocholine + hexadecanoate + H(+); 1-O-hexadecyl-2-(5Z,8Z,11Z,14Z)-eicosatetraenoyl-sn-glycero-3-phosphocholine + H2O = 1-O-hexadecyl-sn-glycero-3-phosphocholine + (5Z,8Z,11Z,14Z)-eicosatetraenoate + H(+); 1,2-di-(9Z-octadecenoyl)-sn-glycero-3-phospho-(1'-sn-glycerol) + H2O = 1-(9Z-octadecenoyl)-sn-glycero-3-phospho-(1'-sn-glycerol) + (9Z)-octadecenoate + H(+); 1-octadecanoyl-2-(5Z,8Z,11Z,14Z-eicosatetraenoyl)-sn-glycero-3-phosphate + H2O = 1-octadecanoyl-sn-glycero-3-phosphate + (5Z,8Z,11Z,14Z)-eicosatetraenoate + H(+); 1-hexadecanoyl-sn-glycero-3-phosphocholine + H2O = sn-glycerol 3-phosphocholine + hexadecanoate + H(+); 2-(prostaglandin E2)-sn-glycero-3-phosphoethanolamine + H2O = sn-glycero-3-phosphoethanolamine + prostaglandin E2 + H(+); 2-[(15S)-hydroxy-(5Z,8Z,11Z,13E)-eicosatetraenoyl]-sn-glycero-3-phosphocholine + H2O = (15S)-hydroxy-(5Z,8Z,11Z,13E)-eicosatetraenoate + sn-glycerol 3-phosphocholine + H(+); 2-[(15R)-hydroxy-(5Z,8Z,11Z,13E)-eicosatetraenoyl]-sn-glycero-3-phosphocholine + H2O = (15R)-hydroxy-(5Z,8Z,11Z,13E)-eicosatetraenoate + sn-glycerol 3-phosphocholine + H(+); 2-(prostaglandin E2)-sn-glycero-3-phosphocholine + H2O = prostaglandin E2 + sn-glycerol 3-phosphocholine + H(+); 2-[(11R)-hydroxy-(5Z,8Z,12E,14Z)-eicosatetraenoyl]-sn-glycero-3-phosphocholine + H2O = (11R)-hydroxy-(5Z,8Z,12E,14Z)-eicosatetraenoate + sn-glycerol 3-phosphocholine + H(+); 1-(5Z,8Z,11Z,14Z-eicosatetraenoyl)-2-O-hexadecyl-sn-glycero-3-phosphocholine + H2O = 2-O-hexadecyl-sn-glycero-3-phosphocholine + (5Z,8Z,11Z,14Z)-eicosatetraenoate + H(+); 1-octadecanoyl-2-(5Z,8Z,11Z,14Z-eicosatetraenoyl)-sn-glycero-3-phosphocholine + glycerol = 1-(5Z,8Z,11Z,14Z-eicosatetraenoyl)-glycerol + 1-octadecanoyl-sn-glycero-3-phosphocholine; 1-octadecanoyl-2-(9Z,12Z,15Z-octadecatrienoyl)-sn-glycero-3-phosphocholine + glycerol = 1-(9Z,12Z,15Z-octadecatrienoyl)-glycerol + 1-octadecanoyl-sn-glycero-3-phosphocholine
- Leukotriene A-4 hydrolase (EC 3.3.2.6, 3.4.11.4), 6 proteins: leukotriene A4 + H2O = leukotriene B4; (5S,6S)-epoxy-(18R)-hydroxy-(7E,9E,11Z,14Z,16E)-eicosapentaenoate + H2O = resolvin E1; (5S,6S)-epoxy-(18S)-hydroxy-(7E,9E,11Z,14Z,16E)-eicosapentaenoate + H2O = 18S-resolvin E1; Release of the N-terminal residue from a tripeptide.; leukotriene A5 + H2O = leukotriene B5
- Phospholipase A2 group V (EC 3.1.1.4), 3 proteins: a 1,2-diacyl-sn-glycero-3-phosphocholine + H2O = a 1-acyl-sn-glycero-3-phosphocholine + a fatty acid + H(+); 1-hexadecanoyl-2-(9Z-octadecenoyl)-sn-glycero-3-phosphocholine + H2O = 1-hexadecanoyl-sn-glycero-3-phosphocholine + (9Z)-octadecenoate + H(+); 1-hexadecanoyl-2-(5Z,8Z,11Z,14Z-eicosatetraenoyl)-sn-glycero-3-phosphocholine + H2O = 1-hexadecanoyl-sn-glycero-3-phosphocholine + (5Z,8Z,11Z,14Z)-eicosatetraenoate + H(+); 1-hexadecanoyl-2-(9Z,12Z-octadecadienoyl)-sn-glycero-3-phosphoethanolamine + H2O = 1-hexadecanoyl-sn-glycero-3-phosphoethanolamine + (9Z,12Z)-octadecadienoate + H(+); 1-hexadecanoyl-2-(5Z,8Z,11Z,14Z-eicosatetraenoyl)-sn-glycero-3-phosphoethanolamine + H2O = 1-hexadecanoyl-sn-glycero-3-phosphoethanolamine + (5Z,8Z,11Z,14Z)-eicosatetraenoate + H(+); 1-octadecanoyl-2-(5Z,8Z,11Z,14Z-eicosatetraenoyl)-sn-glycero-3-phospho-(1D-myo-inositol) + H2O = 1-octadecanoyl-sn-glycero-3-phospho-(1D-myo-inositol) + (5Z,8Z,11Z,14Z)-eicosatetraenoate + H(+); 1-hexadecanoyl-2-(9Z-octadecenoyl)-sn-glycero-3-phosphoglycerol + H2O = 1-hexadecanoyl-sn-glycero-3-phosphoglycerol + (9Z)-octadecenoate + H(+); N-hexadecanoyl-1,2-di-(9Z-octadecenoyl)-sn-glycero-3-phosphoethanolamine + H2O = N-hexadecanoyl-1-(9Z-octadecenoyl)-sn-glycero-3-phosphoethanolamine + (9Z)-octadecenoate + H(+); 1'-[1,2-di-(9Z-octadecenoyl)-sn-glycero-3-phospho]-3'-[1-(9Z-octadecenoyl)-sn-glycero-3-phospho]-glycerol + H2O = 1',3'-bis-[1-(9Z-octadecenoyl)-sn-glycero-3-phospho]-glycerol + (9Z)-octadecenoate + H(+); 1',3'-bis[1,2-di-(9Z-octadecenoyl)-sn-glycero-3-phospho]-glycerol + H2O = 1'-[1,2-di-(9Z-octadecenoyl)-sn-glycero-3-phospho]-3'-[1-(9Z-octadecenoyl)-sn-glycero-3-phospho]-glycerol + (9Z)-octadecenoate + H(+)
- Leukotriene A-4 hydrolase homolog (EC 3.3.2.6), 1 protein: leukotriene A4 + H2O = leukotriene B4
- Leukotriene A-4 hydrolase (EC 3.3.2.6), 1 protein: leukotriene A4 + H2O = leukotriene B4; leukotriene A5 + H2O = leukotriene B5

Pathway: leukotriene B4 biosynthesis (lipid metabolism).
